USF1 (upstream transcription factor 1)
Homo sapiens, HTRIdb

Content: experimentally verified transcription factor binding to human genes, grouped by technique and paper

Chromatin Immunoprecipitation, PMID 12663044 (1):
CYP1A2

Chromatin Immunoprecipitation, PMID 14514691 (1):
- DCK (deoxycytidine kinase)

Chromatin Immunoprecipitation, PMID 14669984 (1):
- CTSB (cathepsin B)

Chromatin Immunoprecipitation, PMID 15208653 (1):
CDK4

Chromatin Immunoprecipitation, PMID 15242350 (1):
- HMOX1 (heme oxygenase 1)

Chromatin Immunoprecipitation, PMID 16488890 (1):
P4HA1

Dnase I Footprinting, PMID 21050451 (1):
CEACAM1

Electrophoretic Mobility Shift Assay, PMID 11085749 (1):
HOXB4

Electrophoretic Mobility Shift Assay, PMID 11118618 (1):
- S100A6 (S100 calcium binding protein A6)

Electrophoretic Mobility Shift Assay, PMID 11776974 (1):
TGFB2

Electrophoretic Mobility Shift Assay, PMID 12835654 (1):
OGN

Electrophoretic Mobility Shift Assay, PMID 14742674 (1):
- CYP3A4 (cytochrome P450 family 3 subfamily A member 4)

Electrophoretic Mobility Shift Assay, PMID 15473256 (1):
- NFKBIL1 (NFKB inhibitor like 1)

Electrophoretic Mobility Shift Assay, PMID 17314196 (1):
SLC22A2

Electrophoretic Mobility Shift Assay, PMID 18165439 (1):
SF1

Electrophoretic Mobility Shift Assay, PMID 18234320 (1):
- SERBP1 (SERPINE1 mRNA binding protein 1)

Electrophoretic Mobility Shift Assay, PMID 18817855 (1):
- PTGDS (prostaglandin D2 synthase)

Electrophoretic Mobility Shift Assay, PMID 9774437 (1):
- TCN2 (transcobalamin 2)
